ModelSEED biochemistry: compounds

Chimyl alcohol (cpd09676): formula C19H40O3, charge 0, mass 316.0; SMILES CCCCCCCCCCCCCCCCOCC(O)CO; InChIKey OOWQBDFWEXAXPB-UHFFFAOYSA-N; synonyms (1)-3-(Hexadecyloxy)propane-1,2-diol; 1-O-Hexadecyl-sn-glycerol; 1-O-Hexadecylglycerol; 1-O-hexadecylglycerol; 1-hexadecylglycerol; 1-palmitylglycerol; 3-(hexadecyloxy)propane-1,2-diol; Glycerol hexadecyl ether; KEGG C13859; ChEBI 76061; reaction: Chimyl alcohol + 1,2-(9Z-octadecenoyl)-sn-glycero-3-phosphocholine <=> 1-O-hexadecyl-3-(9Z)-octadecenoylglycerol + (9Z-octadecenoyl)-sn-glycero-3-phosphocholine (rxn50860)
Selachyl alcohol (cpd09677): formula C21H42O3, charge 0, mass 342.0; SMILES CCCCCCCC/C=C\CCCCCCCCOCC(O)CO; InChIKey NRWMBHYHFFGEEC-KTKRTIGZSA-N; synonyms 1-O-(9Z-octadecenyl)-glycerol; 1-O-Octadec-9-enyl glycerol; 3-[(9Z)-octadec-9-en-1-yloxy]propane-1,2-diol; KEGG C13860; ChEBI 34116; reaction: Oleoyl-CoA + Selachyl alcohol <=> CoA + 1-O-(9Z-octadecenyl)-mono-(9Z-octadecenoyl)-glycerol (rxn53873)
1-O-Hexadecyl-2-(9Z-octadecenoyl)-sn-glycerol (cpd09679): formula C37H72O4, charge 0, mass 580.0; SMILES CCCCCCCC/C=C\CCCCCCCC(=O)O[C@@H](CO)COCCCCCCCCCCCCCCCC; InChIKey ZDRGKGZHXIWXJD-MEVCPPAWSA-N; synonyms (2S)-1-(hexadecyloxy)-3-hydroxypropan-2-yl (9Z)-octadec-9-enoate; 1-O-palmityl-2-oleoyl diglyceride; 1-hexadecyl-2-(9Z)-octadecenoyl-sn-glycerol; DG O-16:0/18:1(omega-9); DG(O-16:0/18:1(9Z)); DG(O-16:0/18:1); KEGG C13862; ChEBI 77185; reaction: ATP + 1-O-Hexadecyl-2-(9Z-octadecenoyl)-sn-glycerol <=> ADP + H+ + 1-O-hexadecyl-2-(9Z-octadecenoyl)-sn-glycero-3-phosphate (rxn51167)
Archaeol (cpd09680): formula C43H88O3, charge 0, mass 652.0; SMILES CC(C)CCCC(C)CCCC(C)CCCC(C)CCOC[C@@H](CO)OCCC(C)CCCC(C)CCCC(C)CCCC(C)C; InChIKey ISDBCJSGCHUHFI-DHYROEPTSA-N; synonyms 2,3-Di-O-phytanyl-sn-glycerol; KEGG C13863
1-O-(1Z-Tetradecenyl)-2-(9Z-octadecenoyl)-sn-glycerol (cpd09681): formula C35H66O4, charge 0, mass 550.0; SMILES CCCCCCCC/C=C\CCCCCCCC(=O)O[C@@H](CO)CO/C=C\CCCCCCCCCCCC; InChIKey JIVLVDABBQIAOL-RDUBIJJSSA-N; KEGG C13864
1,2-Di-(9Z,12Z,15Z-octadecatrienoyl)-3-(8-(2E,4Z-decadienoyloxy)- 5,6-octadienoyl)-sn-glycerol (cpd09682): formula C57H88O8, charge 0, mass 900.0; SMILES CC/C=C\C/C=C\C/C=C\CCCCCCCC(=O)OCC(COC(=O)CCCC=C=CCOC(=O)/C=C/C=C\CCCCC)OC(=O)CCCCCCC/C=C\C/C=C\C/C=C\CC; InChIKey MURVBZHSZNEGRB-PLSBLKJFSA-N; synonyms 1,2-Di-(9Z,12Z,15Z-octadecatrienoyl)-3-(8-(2E,4Z-decadienoyloxy)-5,6-octadienoyl)-sn-glycerol; KEGG C13867
1-Dodecanoyl-2-hexadecanoyl-3-octadecanoyl-sn-glycerol (cpd09683): formula C49H94O6, charge 0, mass 778.0; SMILES CCCCCCCCCCCCCCCCCC(=O)OCC(COC(=O)CCCCCCCCCCC)OC(=O)CCCCCCCCCCCCCCC; InChIKey HBNALZRPCNRSPZ-UHFFFAOYSA-N; KEGG C13869
1,2-Di-(9Z,12Z,15Z-octadecatrienoyl)-3-O-beta-D-galactosyl-sn- glycerol (cpd09685): formula C45H74O10, charge 0, mass 774.0; SMILES CC/C=C\C/C=C\C/C=C\CCCCCCCC(=O)OCC(CO[C@@H]1O[C@H](CO)[C@H](O)[C@H](O)[C@H]1O)OC(=O)CCCCCCC/C=C\C/C=C\C/C=C\CC; InChIKey QUZHZFAQJATMCA-VLTMIGNISA-N; synonyms 1,2-Di-(9Z,12Z,15Z-octadecatrienoyl)-3-O-beta-D-galactosyl-sn-glycerol; KEGG C13871
Caldarchaeol (cpd09686): formula C86H172O6, charge 0, mass 1300.0; SMILES C[C@@H]1CCC[C@H](C)CCC[C@H](C)CCOCC(CO)OCC[C@@H](C)CCC[C@@H](C)CCC[C@@H](C)CCC[C@@H](C)CC[C@H](C)CCC[C@H](C)CCC[C@H](C)CCC[C@H](C)CCOCC(CO)OCC[C@@H](C)CCC[C@@H](C)CCC[C@@H](C)CCC[C@@H](C)CC[C@H](C)CCC1; InChIKey VMHUDYKDOMRJOK-UHFFFAOYSA-N; KEGG C13872
Gentiobiosyl-caldarchaeol (cpd09687): formula C98H192O16, charge 0, mass 1624.0; SMILES C[C@@H]1CCC[C@H](C)CCC[C@H](C)CCOCC(CO)OCC[C@@H](C)CCC[C@@H](C)CCC[C@@H](C)CCC[C@@H](C)CC[C@H](C)CCC[C@H](C)CCC[C@H](C)CCC[C@H](C)CCOCC(CO[C@@H]2O[C@H](CO[C@@H]3O[C@H](CO)[C@@H](O)[C@H](O)[C@H]3O)[C@@H](O)[C@H](O)[C@H]2O)OCC[C@@H](C)CCC[C@@H](C)CCC[C@@H](C)CCC[C@@H](C)CC[C@H](C)CCC1; InChIKey CRTNZTPGZOLYIO-RROZDXASSA-N; synonyms Glcbeta1-6Glcbeta-caldarchaeol; KEGG C13874
1-Hexadecanoyl-2-(9Z-octadecenoyl)-sn-glycero-3-phosphonocholine (cpd09689): formula C42H82NO7P, charge 0, mass 743.0; SMILES CCCCCCCC/C=C\CCCCCCCC(=O)OC(COC(=O)CCCCCCCCCCCCCCC)COP(=O)([O-])CC[N+](C)(C)C; InChIKey FZBQJTJKBOUFOT-MRCUWXFGSA-N; KEGG C13876
1-Hexadecanoyl-2-(9Z-octadecenoyl)-sn-glycero-3- phosphonoethanolamine (cpd09691): formula C39H76NO7P, charge 0, mass 701.0; SMILES CCCCCCCC/C=C\CCCCCCCC(=O)OC(COC(=O)CCCCCCCCCCCCCCC)COP(=O)([O-])CC[NH3+]; InChIKey ITQDKQBSRNKQCX-ZCXUNETKSA-N; synonyms 1-Hexadecanoyl-2-(9Z-octadecenoyl)-sn-glycero-3-phosphonoethanolamine; KEGG C13878
Ba2+ (cpd09693): formula Ba, charge 2, mass 137.0; SMILES [Ba+2]; InChIKey XDFCIPNJCBUZJN-UHFFFAOYSA-N; synonyms Ba++; Ba+2; BaII; Barium; Barium cation; Barium ion; Barium(2+); barium (II) ion; KEGG C13881; MetaCyc BA+2
1-Hexadecanoyl-2-(9Z-octadecenoyl)-sn-glycero-3-phospho-sn-glycerol (cpd09694): formula C40H76O10P, charge -1, mass 747.0; SMILES CCCCCCCC/C=C\CCCCCCCC(=O)OC(COC(=O)CCCCCCCCCCCCCCC)COP(=O)([O-])OCC(O)CO; InChIKey PAZGBAOHGQRCBP-ZCXUNETKSA-M; KEGG C13883
Sr2+ (cpd09695): formula Sr, charge 2, mass 88.0; SMILES [Sr+2]; InChIKey PWYYWQHXAPXYMF-UHFFFAOYSA-N; synonyms Sr++; Sr+2; SrII; Strontium; Strontium cation; Strontium ion; Strontium(2+); strontium ion; KEGG C13884; MetaCyc CPD-8886
1-Hexadecanoyl-2-(9Z-octadecenoyl)-sn-glycero-3-phospho-sn-glycerol 3'-phosphate (cpd09696): formula C40H75O13P2, charge -3, mass 826.0; SMILES CCCCCCCC/C=C\CCCCCCCC(=O)OC(COC(=O)CCCCCCCCCCCCCCC)COP(=O)([O-])OCC(O)COP(=O)([O-])[O-]; InChIKey BKRKPWQBIFVASS-ZCXUNETKSA-K; KEGG C13885
1-Hexadecanoyl-2-(9Z-octadecenoyl)-sn-glycerol 3-diphosphate (cpd09699): formula C37H70O11P2, charge -2, mass 752.0; SMILES CCCCCCCC/C=C\CCCCCCCC(=O)OC(COC(=O)CCCCCCCCCCCCCCC)COP(=O)([O-])OP(=O)([O-])O; InChIKey KGPOTEGAEDLRDC-ZCXUNETKSA-L; synonyms 1-Hexadecanoyl-2-(9Z-octadecenoyl)-sn-glycero-3-pyrophosphate; 1-Hexadecanoyl-2-(9Z-octadecenoyl)-sn-glycerol 3-pyrophosphate; KEGG C13890
1,2-Didodecanoyl-sn-glycero-3-cytidine-5'-diphosphate (cpd09700): formula C36H63N3O15P2, charge -2, mass 839.0; SMILES CCCCCCCCCCCC(=O)OCC(COP(=O)([O-])OP(=O)([O-])OC[C@H]1O[C@@H](n2ccc(N)nc2=O)[C@H](O)[C@@H]1O)OC(=O)CCCCCCCCCCC; InChIKey PTPPKXVNJJIECF-AWKWDUEESA-L; KEGG C13891
1-Hexadecanoyl-2-(9Z-octadecenoyl)-sn-glycero-3-cytidine-5'- diphosphate (cpd09701): formula C46H81N3O15P2, charge -2, mass 977.0; SMILES CCCCCCCC/C=C\CCCCCCCC(=O)OC(COC(=O)CCCCCCCCCCCCCCC)COP(=O)([O-])OP(=O)([O-])OC[C@H]1O[C@@H](n2ccc(N)nc2=O)[C@H](O)[C@@H]1O; InChIKey FPQIENQTTUVFMM-DHTCHAQCSA-L; synonyms 1-Hexadecanoyl-2-(9Z-octadecenoyl)-sn-glycero-3-cytidine-5'-diphosphate; KEGG C13892
1-O-Hexadecyl-2-(9Z-octadecenoyl)-sn-glycero-3-phosphocholine (cpd09702): formula C42H84NO7P, charge 0, mass 745.0; SMILES CCCCCCCC/C=C\CCCCCCCC(=O)OC(COCCCCCCCCCCCCCCCC)COP(=O)([O-])OCC[N+](C)(C)C; InChIKey SIEDNCDNGMIKST-XDOYNYLZSA-N; KEGG C13894
1-O-(1Z-Tetradecenyl)-2-(9Z-octadecenoyl)-sn-glycero-3- phosphocholine (cpd09703): formula C40H78NO7P, charge 0, mass 715.0; SMILES CCCCCCCC/C=C\CCCCCCCC(=O)OC(CO/C=C\CCCCCCCCCCCC)COP(=O)([O-])OCC[N+](C)(C)C; InChIKey CDELFBJJHZJURR-BEDZKDRLSA-N; synonyms 1-O-(1Z-Tetradecenyl)-2-(9Z-octadecenoyl)-sn-glycero-3-phosphocholine; KEGG C13895
sn-Caldarchaeo-1-phosphoethanolamine (cpd09704): formula C88H178NO9P, charge 0, mass 1423.0; SMILES C[C@@H]1CCC[C@H](C)CCC[C@H](C)CCOCC(CO)OCC[C@@H](C)CCC[C@@H](C)CCC[C@@H](C)CCC[C@@H](C)CC[C@H](C)CCC[C@H](C)CCC[C@H](C)CCC[C@H](C)CCOCC(COP(=O)([O-])OCC[NH3+])OCC[C@@H](C)CCC[C@@H](C)CCC[C@@H](C)CCC[C@@H](C)CC[C@H](C)CCC1; InChIKey ZJNYDPNHEYDDCA-UHFFFAOYSA-N; KEGG C13896
sn-Caldito-1-phosphoethanolamine (cpd09705): formula C94H190NO15P, charge 0, mass 1603.0; SMILES C[C@@H]1CCC[C@H](C)CCC[C@H](C)CCOCC(COP(=O)([O-])OCC[NH3+])OCC[C@@H](C)CCC[C@@H](C)CCC[C@@H](C)CCC[C@@H](C)CC[C@H](C)CCC[C@H](C)CCC[C@H](C)CCC[C@H](C)CCOCC(C(O)C(O)(CO)C(O)C(O)C(O)CO)OCC[C@@H](C)CCC[C@@H](C)CCC[C@@H](C)CCC[C@@H](C)CC[C@H](C)CCC1; InChIKey ZRYNJPRVBZUGKC-UHFFFAOYSA-N; KEGG C13897
1-Palmitoyl-2-(5-hydroxy-8-oxo-6-octenedioyl)-sn-glycero-3- phosphatidylcholine (cpd09706): formula C32H59NO11P, charge -1, mass 664.0; SMILES CCCCCCCCCCCCCCCC(=O)OCC(COP(=O)([O-])OCC[N+](C)(C)C)OC(=O)CCCC(O)/C=C/C(=O)[O-]; InChIKey URBBRAZIPCKXJD-GHVJWSGMSA-M; synonyms 1-Palmitoyl-2-(5-hydroxy-8-oxo-6-octenedioyl)-sn-glycero-3-phosphatidylcholine; KEGG C13898
1-Palmitoyl-2-(5-keto-6-octendioyl)-sn-glycero-3-phosphatidylcholine (cpd09707): formula C32H57NO11P, charge -1, mass 662.0; SMILES CCCCCCCCCCCCCCCC(=O)OCC(COP(=O)([O-])OCC[N+](C)(C)C)OC(=O)CCCC(=O)/C=C/C(=O)[O-]; InChIKey PEZXEQJZQAVYCZ-GHVJWSGMSA-M; KEGG C13900
1-Palmitoyl-2-(5-hydroxy-8-oxo-6-octenoyl)-sn-glycero-3- phosphatidylcholine (cpd09708): formula C32H60NO10P, charge 0, mass 649.0; SMILES CCCCCCCCCCCCCCCC(=O)OCC(COP(=O)([O-])OCC[N+](C)(C)C)OC(=O)CCCC(O)/C=C/C=O; InChIKey LQATVQHXAXOSAU-XUTLUUPISA-N; synonyms 1-Palmitoyl-2-(5-hydroxy-8-oxo-6-octenoyl)-sn-glycero-3-phosphatidylcholine; KEGG C13901
1-Palmitoyl-2-(5-keto-8-oxo-6-octenoyl)-sn-glycero-3- phosphatidylcholine (cpd09709): formula C32H58NO10P, charge 0, mass 647.0; SMILES CCCCCCCCCCCCCCCC(=O)OCC(COP(=O)([O-])OCC[N+](C)(C)C)OC(=O)CCCC(=O)/C=C/C=O; InChIKey VZSPQCMFLSGTPO-XUTLUUPISA-N; synonyms 1-Palmitoyl-2-(5-keto-8-oxo-6-octenoyl)-sn-glycero-3-phosphatidylcholine; KEGG C13902
1-O-Hexadecyl-lyso-sn-glycero-3-phosphocholine (cpd09710): formula C24H52NO6P, charge 0, mass 481.0; SMILES CCCCCCCCCCCCCCCCOCC(O)COP(=O)([O-])OCC[N+](C)(C)C; InChIKey VLBPIWYTPAXCFJ-UHFFFAOYSA-N; synonyms 1-O-Hexadecyl-2-lyso-sn-glycero-3-phosphocholine; KEGG C13903
Balofloxacin (cpd09711): formula C20H24FN3O4, charge 0, mass 389.0; SMILES C[NH2+][C@@H]1CCCN(c2c(F)cc3c(=O)c(C(=O)[O-])cn(C4CC4)c3c2OC)C1; InChIKey MGQLHRYJBWGORO-LLVKDONJSA-N; KEGG C13906
OM-174 (cpd09712): formula C52H96N2O20P2, charge -4, mass 1132.0; SMILES CCCCCCCCCCCC(=O)O[C@H](CCCCCCCCCCC)CC(=O)N[C@H]1[C@H](OC[C@H]2O[C@H](OP(=O)([O-])[O-])[C@H](NC(=O)C[C@H](O)CCCCCCCCCCC)[C@@H](O)[C@@H]2O)O[C@H](CO)[C@@H](OP(=O)([O-])[O-])[C@@H]1O; InChIKey GOWLTLODGKPXMN-MWJFIXGVSA-J; synonyms Triacyl lipid A; Triacyl lipid A OM-174; KEGG C13907
Diphosphoryl heptaacyl lipid A (cpd09714): formula C110H204N2O26P2, charge -4, mass 2032.0; SMILES CCCCCCCCCCCCCCCC(=O)O[C@H](CCCCCCCCCCC)CC(=O)N[C@H]1[C@@H](OP(=O)([O-])[O-])O[C@H](CO[C@@H]2O[C@H](CO)[C@@H](OP(=O)([O-])[O-])[C@H](OC(=O)C[C@@H](CCCCCCCCCCC)OC(=O)CCCCCCCCCCCCC)[C@H]2NC(=O)C[C@@H](CCCCCCCCCCC)OC(=O)CCCCCCCCCCC)[C@@H](O)[C@@H]1OC(=O)C[C@H](O)CCCCCCCCCCC; InChIKey VOXDTCSXQHOYKC-XGEOUJBZSA-J; synonyms 2-deoxy-6-O-(2-deoxy-2-{[(3R)-3-(dodecanoyloxy)tetradecanoyl]amino}-4-O-phosphonato-3-O-[(3R)-3-(tetradecanoyloxy)tetradecanoyl]-beta-D-glucopyranosyl)-2-{[(3R)-3-(hexadecanoyloxy)tetradecanoyl]amino}-3-O-[(3R)-3-hydroxytetradecanoyl]-1-O-phosphonato-alpha-D-glucopyranose; hepta-acyl lipid A; hexadecanoyllipid A(4-); KEGG C13909; ChEBI 87048; reaction: Diphosphoryl hexaacyl lipid A + CPD-17523 <=> Diphosphoryl heptaacyl lipid A + a 2-acyl-sn-glycero-3-phosphocholine (rxn52360)
Undecenoic acid (cpd09715): formula C11H19O2, charge -1, mass 183.0; SMILES C=CCCCCCCCCC(=O)[O-]; InChIKey FRPZMMHWLSIFAZ-UHFFFAOYSA-M; synonyms 10-undecenoate; Undecylenic acid; undec-10-enoate; KEGG C13910; MetaCyc CPD-23302
N,N-Dimethylsphing-4-enine (cpd09716): formula C20H42NO2, charge 1, mass 328.0; SMILES CCCCCCCCCCCCC/C=C/[C@@H](O)[C@H](CO)[NH+](C)C; InChIKey YRXOQXUDKDCXME-YIVRLKKSSA-O; synonyms (2S,3R,4E)-1,3-dihydroxy-N,N-dimethyloctadec-4-en-2-aminium; N,N-DMS(1+); N,N-dimethyl-D-erythro-sphingosine(1+); KEGG C13914; ChEBI 189587; reaction: 2 S-Adenosyl-L-methionine + Sphingoid <=> 2 S-Adenosyl-homocysteine + 2 H+ + N,N-Dimethylsphing-4-enine (rxn56928)